Reaction: Glyoxylate + Aminobutyrate <-> Glycine + Succinate semialdehyde (SABIO-RK)
MetaNetX Reaction: MNXR132490

Homo sapiens: kynurenine---oxoglutarate transaminase (EC 2.6.1.7), AADAT (Q8N5Z0). Source: Substrate specificity and structure of human aminoadipate aminotransferase/kynurenine aminotransferase II (PMID 18620547).
  - Aminobutyrate + Glyoxylate => Glycine + Succinate semialdehyde; cofactor Pyridoxal phosphate; rate law Michaelis-Menten; recombinant; pH 7.4, 37 °C; concentration(unknown compound) 0.04 mg/ml, concentration(Aminobutyrate) 0.00047 to 0.03 M, concentration(Glyoxylate) 0.03 M, concentration(Pyridoxal phosphate) 4e-05 M, Km(Aminobutyrate) 0.0178 ± 0.0043 M, kcat/Km(Aminobutyrate) 146.7 M^-1 s^-1, kcat 2.62 ± 0.3233 s^-1